Pathway figure: PTEN/PI3K/mTOR/STAT3 signaling involved in breast cancer stem-like cell survival and proliferation
Paper: Activation of the PTEN/mTOR/STAT3 pathway in breast cancer stem-like cells is required for viability and maintenance. Jiangbing Zhou, et al. Proc Natl Acad Sci U S A. 2007 Oct 9;104(41):16158-16163. PMC2042178, F2
Possible Homo sapiens genes, matched automatically to the figure's text: PTEN, MTOR, STAT3
Possible Mus musculus genes, matched automatically to the figure's text: Pten, Mtor, Stat3

Caption: Schematic representation of PTEN/PI3K/mTOR/STAT3 signaling involved in breast cancer stem-like cell survival and proliferation. Arrows indicate activation, and bars indicate inhibition.
